Pathway figure: Regulation and metabolic functions of mTORC1 and mTORC2
Paper: Regulation and metabolic functions of mTORC1 and mTORC2. Angelia Szwed, et al. Physiol Rev. 2021 Jul 1;101(3):1371-1426. PMC8424549, F7
Automatic matches of the figure's words to Homo sapiens gene names (unchecked): MTOR, PTEN, TFEB, RHEB, HTT

Caption: Defects in mTOR signaling underlie the pathogenesis of several neurodegenerative disorders. In Alzheimer’s disease (AD), inhibition of hyperactive mTOR signaling reduces Aβ deposition, pathogenic tau phosphorylation, and neurofibrillary tangles, leading to improvements in neuronal loss and cognitive function potentially due to promoting autophagy. Defects in branched-chain amino acid (BCAA) catabolism leading to increased BCAA levels enhance tau phosphorylation in an mTOR-dependent manner in AD. Deletion of brain-specific mTORC2, but not mTORC1, prolonged life span, prevented seizures, rescued AD-like behaviors and long-term memory, and normalized metabolic changes in the brain. In Parkinson’s disease (PD), insulin/mTOR signaling pathway is deregulated. Accumulation of α-synuclein is accompanied by increased mTOR activity and autophagy dysfunction. Rapamycin and depletion of mTOR mitigates the increased mTOR activity caused by elevated α-synuclein and induces autophagy and clearance of A53T α-synuclein. In models of PD with low mTORC1 activity due to elevated REDD1 levels, depletion of TSC2 enhances mTORC1 activity and is neuroprotective. In Huntington’s disease, enhancing mTORC1 activity by increasing expression of Rheb or Rhes mitigates mitochondrial dysfunction and abnormal cholesterol metabolism and increases autophagy. See glossary for abbreviations.
